# ClC-4
Class: ion channel
Family: ClC family
Genes: human CLCN4; mouse Clcn4; rat Clcn4

Ligands:
1. Cd2+ (channel blocker, non-selective; pIC50 4.2; human; PMID 18658230)
2. Zn2+ (channel blocker, non-selective; pIC50 4.3; human; PMID 18658230)